RHEA:33647: (9Z)-hexadecenoate + ATP + CoA = (9Z)-hexadecenoyl-CoA + AMP + diphosphate

Left side:
- (9Z)-hexadecenoate [palmitoleate]: CHEBI:32372; formula C16H29O2, charge -1; SMILES CCCCCC/C=C\CCCCCCCC(=O)[O-]
- ATP [ATP(4−)]: CHEBI:30616; formula C10H12N5O13P3, charge -4; SMILES Nc1ncnc2c1ncn2[C@@H]1O[C@H](COP(=O)([O-])OP(=O)([O-])OP(=O)([O-])[O-])[C@@H](O)[C@H]1O
- CoA [coenzyme A(4−)]: CHEBI:57287; formula C21H32N7O16P3S, charge -4; SMILES CC(C)(COP(=O)([O-])OP(=O)([O-])OC[C@H]1O[C@@H](n2cnc3c(N)ncnc32)[C@H](O)[C@@H]1OP(=O)([O-])[O-])[C@@H](O)C(=O)NCCC(=O)NCCS
Right side:
- (9Z)-hexadecenoyl-CoA [palmitoleoyl-CoA(4−)]: CHEBI:61540; formula C37H60N7O17P3S, charge -4; SMILES CCCCCC/C=C\CCCCCCCC(=O)SCCNC(=O)CCNC(=O)[C@H](O)C(C)(C)COP(=O)([O-])OP(=O)([O-])OC[C@H]1O[C@@H](n2cnc3c(N)ncnc32)[C@H](O)[C@@H]1OP(=O)([O-])[O-]
- AMP [adenosine 5'-monophosphate(2−)]: CHEBI:456215; formula C10H12N5O7P, charge -2; SMILES Nc1ncnc2c1ncn2[C@@H]1O[C@H](COP(=O)([O-])[O-])[C@@H](O)[C@H]1O
- diphosphate [diphosphate(3−)]: CHEBI:33019; formula HO7P2, charge -3; SMILES O=P([O-])([O-])OP(=O)([O-])O
Reaction SMILES (left to right): CCCCCC/C=C\CCCCCCCC(=O)[O-].NC1=NC=NC2=C1N=CN2[C@@H]1O[C@H](COP(=O)([O-])OP(=O)([O-])OP(=O)([O-])[O-])[C@@H](O)[C@H]1O.CC(C)(COP(=O)([O-])OP(=O)([O-])OC[C@H]1O[C@@H](N2C=NC3=C2N=CN=C3N)[C@H](O)[C@@H]1OP(=O)([O-])[O-])[C@@H](O)C(=O)NCCC(=O)NCCS>>CCCCCC/C=C\CCCCCCCC(=O)SCCNC(=O)CCNC(=O)[C@H](O)C(C)(C)COP(=O)([O-])OP(=O)([O-])OC[C@H]1O[C@@H](N2C=NC3=C2N=CN=C3N)[C@H](O)[C@@H]1OP(=O)([O-])[O-].NC1=NC=NC2=C1N=CN2[C@@H]1O[C@H](COP(=O)([O-])[O-])[C@@H](O)[C@H]1O.O=P([O-])([O-])OP(=O)([O-])O
Status: approved, chemically balanced.
Gene Ontology function: GO:0004467 long-chain fatty acid-CoA ligase activity
Specific form of: a long-chain fatty acid + ATP + CoA = a long-chain fatty acyl-CoA + AMP + diphosphate (RHEA:15421)

Enzymes curated in Swiss-Prot (23 proteins, 8 organisms):
- Rattus norvegicus (Rat): Acsl4, Long-chain-fatty-acid--CoA ligase 4 (O35547; physiological direction left-to-right; experimental; PMID:9096315); Acsl5, Long-chain-fatty-acid--CoA ligase 5 (O88813; physiological direction left-to-right; experimental; PMID:9722683); Acsl1, Long-chain-fatty-acid--CoA ligase 1 (P18163; physiological direction left-to-right; by similarity); Acsl3, Fatty acid CoA ligase Acsl3 (Q63151; physiological direction left-to-right; experimental; PMID:8663269); Acsbg1, Long-chain-fatty-acid--CoA ligase ACSBG1 (Q924N5; physiological direction left-to-right; by similarity)
- Saccharomyces cerevisiae (strain ATCC 204508 / S288c) (Baker's yeast): FAA1, Long-chain-fatty-acid--CoA ligase 1 (P30624; physiological direction left-to-right; experimental; PMID:11477098, PMID:8206942); FAA3, Long-chain-fatty-acid--CoA ligase 3 (P39002; physiological direction left-to-right; experimental; PMID:8206942); FAA2, Long-chain-fatty-acid--CoA ligase 2 (P39518; physiological direction left-to-right; experimental; PMID:8206942); FAA4, Long-chain-fatty-acid--CoA ligase 4 (P47912; physiological direction left-to-right; experimental; PMID:11477098)
- Bos taurus (Bovine): ACSBG1, Long-chain-fatty-acid--CoA ligase ACSBG1 (Q2KHW5; physiological direction left-to-right; by similarity)
- Cavia porcellus (Guinea pig): ACSL1, Long-chain-fatty-acid--CoA ligase 1 (Q9JID6; physiological direction left-to-right; by similarity)
- Homo sapiens (Human): ACSL4, Long-chain-fatty-acid--CoA ligase 4 (O60488; physiological direction left-to-right; curator inference; PMID:21242590, PMID:24269233); ACSL3, Fatty acid CoA ligase Acsl3 (O95573; physiological direction left-to-right; by similarity); ACSL1, Long-chain-fatty-acid--CoA ligase 1 (P33121; physiological direction left-to-right; curator inference; PMID:21242590); ACSBG1, Long-chain-fatty-acid--CoA ligase ACSBG1 (Q96GR2; physiological direction left-to-right; curator inference; PMID:12975357); ACSL5, Long-chain-fatty-acid--CoA ligase 5 (Q9ULC5; physiological direction left-to-right; by similarity)
- Macaca fascicularis (Crab-eating macaque) (Cynomolgus monkey): ACSBG1, Long-chain-fatty-acid--CoA ligase ACSBG1 (Q4R4P9; physiological direction left-to-right; by similarity)
- Mus musculus (Mouse): Acsl1, Long-chain-fatty-acid--CoA ligase 1 (P41216; physiological direction left-to-right; curator inference; PMID:21245374); Acsl5, Long-chain-fatty-acid--CoA ligase 5 (Q8JZR0; physiological direction left-to-right; by similarity); Acsbg1, Long-chain-fatty-acid--CoA ligase ACSBG1 (Q99PU5; physiological direction left-to-right; by similarity); Acsl3, Fatty acid CoA ligase Acsl3 (Q9CZW4; physiological direction left-to-right; by similarity); Acsl4, Long-chain-fatty-acid--CoA ligase 4 (Q9QUJ7; physiological direction left-to-right; by similarity)
- Pongo abelii (Sumatran orangutan) (Pongo pygmaeus abelii): ACSL3, Fatty acid CoA ligase Acsl3 (Q5R668; physiological direction left-to-right; by similarity)

Literature: PMID:9722683, PMID:8206942
